Regulon: RpiR regulon
Species: Lactobacillus casei ATCC 334
Database: RegPrecise 3
Biological process: Sugar utilization
Regulator family: RpiR
Regulator locus tag: LSEI_2316
Regulog: RpiR - Lactobacillaceae
Regulator type: Transcription factor
Regulation mode: repressor
Size: 3 genes in 2 operons
Method: comparative genomics reconstruction; positions are relative to the first gene's start codon

Regulated operons:
Operon rpiA-COG0673
  Site: TGAAATATAATTTCA at -44 (score 5.7)
  rpiA (LSEI_2315): Ribose 5-phosphate isomerase (EC 5.3.1.6)
  COG0673 (LSEI_2314): oxidoreductase, Gfo/Idh/MocA family
Operon rpiR
  Site: TGAAATTATATTTCA at -154 (score 5.7)
  rpiR (LSEI_2316): Predicted sugar utilization transcriptional regulator, RpiR family
